Mark4 promotes oxidative stress and inflammation via binding to PPARG and activating NFKB pathway in mice adipocytes
Mark4 promotes oxidative stress and inflammation via binding to PPARγ and activating NF-κB pathway in mice adipocytes. Zhenjiang Liu, et al. Sci Rep. 2016;6:21382. PMC4766853, Figure 7

And PPARγ binding to Mark4 as a transcriptional suppressor in this regulation progress.

Possible Homo sapiens genes, matched automatically to the figure's text: IKBKB, NFKB1, IKBKG, CHUK, MARK4
